Protoporphyrin-IX biosynthesis in Solidesulfovibrio magneticus (strain ATCC 700980 / DSM 13731 / RS-1) (Desulfovibrio magneticus)

Class: Porphyrin-containing compound metabolism

Sub-pathway: 5-aminolevulinate from L-glutamyl-tRNA(Glu)
Step 1 of 2: Glutamyl-tRNA reductase, gene hemA (DMR_16420), UniProt C4XPF2, EC 1.2.1.70
  (S)-4-amino-5-oxopentanoate + tRNA(Glu) + NADP(+) = L-glutamyl-tRNA(Glu) + NADPH + H(+) [RHEA:12344]
  Evidence for the pathway: by sequence model
